RBMXL3 (Homo sapiens): relations recorded in Comparative Toxicogenomics Database

RBMXL3 is affected by 2-palmitoylglycerol [PMID 37199045]; FR900359 [PMID 37730182]; aflatoxin B1 [PMID 22100608, 27153756]; benzo[a]pyrene [PMID 22316170, 27901495]; bis(2-ethylhexyl) phthalate [PMID 31163220]; paracetamol [PMID 22230336]; valproic acid [PMID 29154799].